MNXR185911: aldehyde dehydrogenase (FAD-independent)

Reaction: FADH2 (MNXM1105762) + Carboxylates (MNXM496984) = FAD (MNXM1364149) + Aldehydes (MNXM491164) + H2O (WATER)
Not balanced or not checked.
Compounds:
- FADH2 (MNXM1105762; chebi:58307), C27H33N9O15P2, charge -2, SMILES CC1=CC2=C(C=C1C)N(C[C@H](O)[C@H](O)[C@H](O)COP(=O)([O-])OP(=O)([O-])OC[C@H]1O[C@@H](N3C=NC4=C3N=CN=C4N)[C@H](O)[C@@H]1O)C1=C(N2)C(=O)NC(=O)N1
- Carboxylates (MNXM496984; seedM:cpd26675), CHO2*, charge 0, SMILES [*]C(=O)O[H]
- FAD (MNXM1364149; chebi:57692), C27H33N9O15P2, charge 0, SMILES CC1=CC2=C(C=C1C)N(C[C@H](O)[C@H](O)[C@H](O)COP(=O)(O)OP(=O)(O)OC[C@H]1O[C@@H](N3C=NC4=C3N=CN=C4N)[C@H](O)[C@@H]1O)C1=NC(=O)NC(=O)C1=N2
- Aldehydes (MNXM491164; seedM:cpd22319), CHO*, charge 0, SMILES [*]C([H])=O
- H2O (WATER; mnx:WATER), H2O, charge 0, SMILES [H]O[H]
EC numbers: 1.2.99.7 (aldehyde dehydrogenase (FAD-independent))

The same reaction in each source database:
- ModelSEED rxn44740: H2O + FAD + Aldehydes = H+ + FADH2 + Carboxylates
